# osmotically inducible lipoprotein OsmB
KEGG ortholog K04062
Symbol: osmB

## Functional classification
  KEGG Orthology (KO) > Not Included in Pathway or Brite > Unclassified: signaling and cellular processes > Structural proteins

## Genes in model organisms
  Escherichia coli K-12 MG1655: osmB

## References
  Jung JU et al. Sequence of an osmotically inducible lipoprotein gene. J Bacteriol 171:511-20 (1989) PMID:2644204
